Carnosine (cpd00310) in ModelSEED biochemistry

formula C9H15N4O3, charge 1, mass 226.0; SMILES [NH3+]CCC(=O)N[C@@H](Cc1c[nH]c[nH+]1)C(=O)[O-]; InChIKey CQOVPNPJLQNMDC-ZETCQYMHSA-O

Synonyms: (2S)-2-[(3-azaniumylpropanoyl)amino]-3-(1H-imidazol-4-yl)propanoate; N(alpha)-(beta-alaniniumyl)-L-histidinate; N-beta-alanyl-L-histidine; Nalpha-(beta-alanyl)-L-histidine; ignotine

KEGG C00386; MetaCyc CARNOSINE; ChEBI 57485

Formed in:
- ATP + beta-Alanine + L-Histidine <=> PPi + AMP + H+ + Carnosine (rxn00864, EC 6.3.2.11)
- H2O [inside] + ATP [inside] + Carnosine [outside] => ADP [inside] + Phosphate [inside] + H+ [inside] + Carnosine [inside] (rxn18588, EC 3.6.3.23)
- ATP + beta-Alanine + L-Histidine <=> ADP + Phosphate + H+ + Carnosine (rxn19261, EC 6.3.2.11)
- H+ [outside] + Carnosine [outside] <=> H+ [inside] + Carnosine [inside] (rxn55676)
Consumed in:
- H2O + Carnosine <=> beta-Alanine + L-Histidine (rxn00865, EC 3.4.13.18, 3.4.13.20)
- S-Adenosyl-L-methionine + Carnosine <=> S-Adenosyl-homocysteine + H+ + Anserine (rxn01546, EC 2.1.1.22)